Pathway: coenzyme A biosynthesis
Organism: Halobacterium salinarum (strain ATCC 700922 / JCM 11081 / NRC-1) (Halobacterium halobium)

Class: Cofactor biosynthesis

Member: 2-dehydropantoate 2-reductase, gene VNG_0730C, UniProt Q9HRF0, EC 1.1.1.169
  2-dehydropantoate + NADH + H(+) => (R)-pantoate + NAD(+) [RHEA:61292]
  2-dehydropantoate + NADPH + H(+) => (R)-pantoate + NADP(+) [RHEA:16233]
  Location: Cytoplasm
  Function: Catalyzes the NAD(P)H-dependent reduction of ketopantoate into pantoic acid.
  Evidence for the pathway: by similarity
Member: Probable L-aspartate decarboxylase, gene mfnA (VNG_0327G), UniProt Q9HSA3, EC 4.1.1.11
  L-aspartate + H(+) = beta-alanine + CO2 [RHEA:19497]
  Cofactors: pyridoxal 5'-phosphate
  Evidence for the pathway: by sequence model
Member: 3-methyl-2-oxobutanoate hydroxymethyltransferase, gene panB (VNG_1478G), UniProt Q9HPT6, EC 2.1.2.11
  (6R)-5,10-methylene-5,6,7,8-tetrahydrofolate + 3-methyl-2-oxobutanoate + H2O = 2-dehydropantoate + (6S)-5,6,7,8-tetrahydrofolate [RHEA:11824]
  Cofactors: Mg(2+)
  Location: Cytoplasm
  Function: Catalyzes the reversible reaction in which hydroxymethyl group from 5,10-methylenetetrahydrofolate is transferred onto alpha-ketoisovalerate to form ketopantoate.
  Evidence for the pathway: by sequence model
